PIR (Homo sapiens): relations recorded in Comparative Toxicogenomics Database
Gene-to-gene relations here were derived automatically, often by joining two papers through a shared chemical. They need not mean that one gene acts on the other.

PIR has its expression controlled by INS [PMID 28628672]; NOG [PMID 27188386]; PPARA [PMID 19710929]; TGFB1 [PMID 30165855].
PIR has its state changed by AQP7 [PMID 11972053, 32406909]; AQP9 [PMID 11972053, 19341753, 32406909]; AS3MT [PMID 28537708, 32406909]; CTSL [PMID 23968587, 32406909]; GSTO1 [PMID 16930657, 32406909]; PNP [PMID 12928150, 19248796, 32406909]; SLCO1B1 [PMID 16479312, 32406909].
PIR is affected by 1,4-phenylenediamine [PMID 16314067]; 1-chloro-2,4-dinitrobenzene [PMID 16314067]; 1-nitropyrene [PMID 19041380]; 17beta-estradiol [PMID 30165855]; 2,4,6-trinitrobenzenesulfonic acid [PMID 19524605, 22609641]; 2-methylcholine [PMID 21179406]; 3-isobutyl-1-methyl-7H-xanthine [PMID 28628672]; 4-hydroxyphenyl retinamide [PMID 16671099]; 5-fluorouracil [PMID 15352031]; 9-cis-retinoic acid [PMID 15982314]; Aflatoxin B2 alpha [PMID 30157460]; Arsenic Trioxide [PMID 15761015, 19417148]; Bisphenol B [PMID 34186270]; CGP 52608 [PMID 28238834]; Copper [PMID 20971185]; Delta(9)-tetrahydrocannabinol [PMID 29691375]; N(6)-dimethylallyladenine [PMID 16129123]; N(alpha)-methyl-L-tryptophan [PMID 31054353]; N-methyl-4-phenylpyridinium [PMID 24810058]; S-(1,2-dichlorovinyl)-L-cysteine [PMID 35811015]; Tungsten carbide [PMID 23052192]; acrolein [PMID 32699268]; acrylamide [PMID 32763439]; adefovir pivoxil [PMID 25596134]; aflatoxin B1 [PMID 19770486, 20106945, 21632981, 27153756].
PIR is affected by all-trans-4-oxoretinoic acid [PMID 15982314]; all-trans-retinoic acid [PMID 15982314]; alpha-pinene [PMID 32699268]; ampicillin [PMID 22609641]; antimonite [PMID 32076005]; aristolochic acid A [PMID 33212167]; arsenite(3-) [PMID 32076005, 32406909]; benzo[a]pyrene [PMID 27901495, 33278487]; benzo[e]pyrene [PMID 30157460]; benzylpenicillin [PMID 22609641]; beta-naphthoflavone [PMID 32858204]; bisphenol A [PMID 21786754, 22576693, 25181051, 29275510, 30903817, 34186270]; bisphenol F [PMID 28628672]; bortezomib [PMID 20977926]; cadmium dichloride [PMID 24527689, 25596134]; carbamazepine [PMID 25979313]; chloroacetaldehyde [PMID 25596134]; cidofovir anhydrous [PMID 25596134]; cinnamaldehyde [PMID 19524605]; cisplatin [PMID 27392435]; clodronic acid [PMID 25596134]; cobalt atom [PMID 23052192]; cobalt dichloride [PMID 19376846]; cyclosporin A [PMID 25562108, 25596134]; dexamethasone [PMID 28628672].
PIR is affected by dioxygen [PMID 25596134]; dorsomorphin [PMID 27188386]; entinostat [PMID 27188386]; formaldehyde [PMID 23649840]; hydrogen peroxide [PMID 20044591]; indometacin [PMID 28628672]; isoflavones [PMID 17374662]; isotretinoin [PMID 15982314, 20436886]; ivermectin [PMID 32959892]; lead diacetate [PMID 22839698, 27562236]; lead(0) [PMID 37386098]; lipopolysaccharide [PMID 35811015]; mercury dibromide [PMID 26272509, 27188386]; mercury dichloride [PMID 27188386]; methapyrilene [PMID 30157460]; methylmercury chloride [PMID 23179753, 26272509, 27188386, 28001369]; nickel sulfate [PMID 16314067, 22714537]; ozone [PMID 32699268]; p-chloromercuribenzoic acid [PMID 26272509, 27188386]; phenoxymethylpenicillin [PMID 22609641]; phenylmercury acetate [PMID 26272509, 27188386]; pirinixic acid [PMID 19710929]; quercetin [PMID 21632981]; sodium arsenite [PMID 21281968, 23876855, 24516582, 25493608, 25879800, 29361514 and 1 more]; sodium dodecyl sulfate [PMID 31734321].
PIR is affected by succimer [PMID 26378955]; sulfamethoxazole [PMID 22609641]; sulforaphane [PMID 31838189]; sunitinib [PMID 31533062]; thimerosal [PMID 27188386]; tunicamycin [PMID 29453283]; urethane [PMID 28818685]; valproic acid [PMID 17963808, 23179753, 25064622, 25979313, 27188386, 28001369 and 1 more]; volatile organic compound [PMID 32699268]; xylitol [PMID 32275922]; zoledronic acid [PMID 25596134].
PIR is in a complex with G3BP1; RORA.